6-hydroxy-5-methoxyindole glucuronide
Mus musculus, Comparative Toxicogenomics Database, MeSH C030221

Effects on cell and tissue processes:
- [bisphenol F affects indole metabolic process] which results in decreased abundance of 6-hydroxy-5-methoxyindole glucuronide, in Liver (PMID 38685157)
